SynGO synapse annotation of Hip1
Organism: Mus musculus
Type: Gene Ontology causal activity model
Rationale: Fig.4: "Recovery from synaptic depression is delayed in slices from HIP1-/- mice" - "To determine whether recovery from synaptic depression is altered in HIP1-/- mice, a prolonged stimulation paradigm (10 Hz; 200 s) was applied to deplete the releasable synaptic vesicle pool, and subsequent recovery was monitored by stimulating at a lower frequency (0.33 Hz) (Fig. 4)...The expanded time base in Figure 4B shows that there was a trend toward a larger initial potentiation during the first 4 s of the tetanus in HIP1-/- mice compared with controls (p > 0.06). In addition, the rate of recovery from synaptic depression was significantly impaired in HIP1-/- mice (Fig. 4C)" Fig.5: "Short-term plasticity is enhanced in HIP1-/- mice" - " We first studied paired-pulse facilitation (PPF), in which delivery of two stimuli within a second of each other produces an increase in the size of the second synaptic response (Magelby, 1987). This increase in neurotransmitter release is thought to result from residual presynaptic Ca2+ that is still present after the first impulse, thereby increasing the probability of neurotransmitter release after invasion of the second action potential (Wu and Saggau, 1994; Kamiya and Ozawa, 1998)...A significant increase in PPF at interpulse intervals between 60 and 600 ms is evident in HIP1-/- mice compared with wild-type littermates (Fig. 6B) (t test, *p < 0.04)" 2/7/2018 Pim - I was not confident enough to make the annotation to term 'regulation of SV endocytosis' or 'regulation of SV cycle" based on this data.. Experimental description: - "Recovery from synaptic depression is delayed in slices from HIP1-/- mice"
Gene products: Hip1

Annotated activities:
1. activity of Hip1 [knockout, patch-clamp recording: PMID 17928447]
   part of: presynaptic modulation of chemical synaptic transmission (occurs in Schaffer collateral - CA1 synapse) [PMID 17928447]